Primary Cilia in Pancreatic Beta- and Alpha-Cells: Time to Revisit the Role of Insulin-Degrading Enzyme
Primary Cilia in Pancreatic β- and α-Cells: Time to Revisit the Role of Insulin-Degrading Enzyme. Marta Pablos, et al. Front Endocrinol (Lausanne). 2022;13:922825. PMC9271624, F2

Ciliary signaling pathways. (A–B) Hedgehog signaling pathway (A) In the absence of hedgehog (Hh) ligand the intraflagellar transport machinery moves the transcription factor glioma-associated oncogene (GLI) and suppressor of fused (SuFu) to the ciliary tip. Patched-1 (PTCH1) located in the surface of the ciliary membrane inhibits Smoothened (SMO), which is located in the cytoplasm, keeping GLI in an inactive form (GLIR). The inactive transcription factor is transported back to the cell body and enters the nucleus where represses the expression of genes such as CCND1, N-MYC, GLI1, GLI2, and PATCH1. (B) Binding of ligand (Hh) to PTCH1 leads to the formation of oligomers, which are degraded in endosomes, reliving the repression of SMO, and causing its re-localization to the ciliary tip. SMO interacts with SuFu leading to the maturation of GLI into its active form (GLIA). GLIA is transported back to the cell body and enters the nucleus where activates transcription of target genes. (C, D) Canonical Wnt signaling pathway. (C) Without Wnt ligands, β-catenin is ubiquitinated and degraded by the proteasome. The initial events of this pathway are regulated by a destruction complex composed of casein kinase 1α (CK1α), glycogen synthase kinase 3β (GSK-3β), protein phosphatase 2A (PP2A), adenomatous polyposis coli (APC), and Axin 1. In the absence of β-catenin, the nuclear T cell-specific transcription factor/lymphoid enhancer factor-1 (TCF/LEF-1)-responsive elements are associated with transcriptional suppressors, such as Groucho (Gro) and Transducin-like enhancer of split-1 (TLE-1), keeping the pathway inactive. (D) When Wnt ligands bind the Frizzled (Fz) family receptors and its coreceptor low density lipoprotein receptor-related protein-5/6 (LRP5/6), Fz recruits Disheveled (Dvl) to inactivate the β-catenin destruction complex. Thus, β-catenin accumulates in the cytoplasm and translocates to the nucleus where replaces Gro/TLE, and acts as a transcriptional co-activator with TCF/LEF-1, inducing transcription of Wnt target genes. (E, F) Planar cell polarity signaling pathway. (E) In the absence of Wnt ligands the pathway is inactive. (F) When a signal is received by the Fz receptor a complex of proteins, including Dvl, is recruited at the plasma membrane. Dvl activates RHO-associated coiled-coil forming kinase (ROCK) and c-Jun N-terminal kinase (JUNK) in parallel, resulting in cytoskeletal organization and regulation of ciliogenesis. This figure was created using Servier Medical Art (available at https://smart.servier.com/).

Text mining of the figure suggests these Homo sapiens genes: TH, SMO, GIP, APC, RHO
Text mining of the figure suggests these Mus musculus genes: Th, Smo, Gip, Apc, Rho
